Pathway: lipid IV(A) biosynthesis
Organism: Shewanella sp. (strain MR-7)

Class: Glycolipid biosynthesis

Sub-pathway: lipid IV(A) from (3R)-3-hydroxytetradecanoyl-[acyl-carrier-protein] and UDP-N-acetyl-alpha-D-glucosamine
Step 2 of 6: UDP-3-O-acyl-N-acetylglucosamine deacetylase, gene lpxC (Shewmr7_0391), UniProt Q0HZR1, EC 3.5.1.108
  a UDP-3-O-[(3R)-3-hydroxyacyl]-N-acetyl-alpha-D-glucosamine + H2O = a UDP-3-O-[(3R)-3-hydroxyacyl]-alpha-D-glucosamine + acetate [RHEA:67816]
  Cofactors: Zn(2+)
  Function: Catalyzes the hydrolysis of UDP-3-O-myristoyl-N-acetylglucosamine to form UDP-3-O-myristoylglucosamine and acetate, the committed step in lipid A biosynthesis.
  Evidence for the pathway: by sequence model
Step 4 of 6: UDP-2,3-diacylglucosamine hydrolase, gene lpxH (Shewmr7_2568), UniProt Q0HTK2, EC 3.6.1.54
  UDP-2-N,3-O-bis[(3R)-3-hydroxytetradecanoyl]-alpha-D-glucosamine + H2O = 2-N,3-O-bis[(3R)-3-hydroxytetradecanoyl]-alpha-D-glucosaminyl 1-phosphate + UMP + 2 H(+) [RHEA:25213]
  Cofactors: Mn(2+)
  Location: Cell inner membrane; Peripheral membrane protein; Cytoplasmic side
  Function: Hydrolyzes the pyrophosphate bond of UDP-2,3-diacylglucosamine to yield 2,3-diacylglucosamine 1-phosphate (lipid X) and UMP by catalyzing the attack of water at the alpha-P atom. Involved in the biosynthesis of lipid A, a phosphorylated glycolipid that anchors the lipopolysaccharide to the outer membrane of the cell.
  Evidence for the pathway: by sequence model
Step 6 of 6: Tetraacyldisaccharide 4'-kinase, gene lpxK (Shewmr7_2491), UniProt Q0HTS9, EC 2.7.1.130
  a lipid A disaccharide + ATP = a lipid IVA + ADP + H(+) [RHEA:67840]
  Evidence for the pathway: by sequence model
